Weill-Marchesani-Like Syndrome
Organism: Homo sapiens
Source: DisGeNet, disease

Members (2):
1. ADAMTS17, CERS3